Reaction: Enzyme-ATP complex = ATP
Not balanced or not checked.

The same reaction in each source database:
- SABIO-RK: ATP = Enzyme-ATP complex

Names: trypanothione synthase
EC numbers: 6.3.1.9 (trypanothione synthase)
Source identifiers: SABIO-RK 14060
MetaNetX MNXR132588
